RNPC3
Organism: Homo sapiens
Identifier: Q96LT9
Protein name: RNA-binding region-containing protein 3

Regulation collected from pathway and interaction resources:
AR (Androgen receptor) regulates transcription of RNPC3 [HTRIdb; PMID 20610535]
E2F4 (Transcription factor E2F4) regulates transcription of RNPC3 [HTRIdb; PMID 17531812]
Binding partners, no direction known: PRNP [Lit-BM-17, SPIKE; PMID 18482256]; PRNP [Lit-BM-17, SPIKE; PMID 18482256]

Intercellular roles and location: intracellular